Pathway figure: Photosynthetic Metabolism and Nitrogen Reshuffling Are Regulated by Reversible Cysteine Thiol Oxidation Following Nitrogen Deprivation in Chlamydomonas
Paper: Photosynthetic Metabolism and Nitrogen Reshuffling Are Regulated by Reversible Cysteine Thiol Oxidation Following Nitrogen Deprivation in Chlamydomonas. Amanda L. Smythers, et al. Plants (Basel). 2020 Jun;9(6):784. PMC7355495, F6

Caption: C. reinhardtii was subjected to nitrogen deplete or replete conditions before harvesting and quantifying changes in reversible oxidation via LC–MS/MS. The summary of oxidized cysteine sites quantified across the chlorophyll biosynthetic pathway is presented. Blue cysteine residues indicate decreased oxidation, while grey residues were found in the dataset but did not significantly change under nitrogen deprivation. Proteins previously shown to be S-nitrosylated are denoted with pink, while those previously shown to be targets of thioredoxin are denoted with green. None of the chlorophyll biosynthesis proteins have been shown to contain glutathionylation.
